Organism: Pan paniscus
Specific function: Acts as a transcriptional activator. Promotes cell proliferation by facilitating the cell cycle phase transition from the S to G2/M phase. Involved in both the hemin- and phorbol myristate acetate (PMA)-induced erythroid and megakaryocytic differentiation, respectively. Plays also a role as an inhibitor of cell apoptosis (By similarity).
Domains: zf-C2H2 (PF00096)

## Associated metabolites
Phorbol myristate

## Gene Ontology
Biological process: positive regulation of cell proliferation; negative regulation of apoptotic process; positive regulation of cell division; cell cycle; cell division; positive regulation of erythrocyte differentiation; positive regulation of kinase activity; positive regulation of megakaryocyte differentiation; cellular response to sodium dodecyl sulfate; positive regulation of cell cycle phase transition
Cellular component: nucleus
Molecular function: metal ion binding; DNA binding

Protein: Zinc finger protein 16 (gene ZNF16, UniProt A1YG88, HMDBP14025)